TZ2PA6 compound
Mus musculus, Comparative Toxicogenomics Database, MeSH C507404

Interactions in context:
- TZ2PA6 compound binds to and results in decreased activity of ACHE protein (PMID 27238725)
